Reaction: (2S)-ethylmalonyl-CoA (MNXM1104259) + NADP(+) (MNXM5) = (2E)-butenoyl-CoA (MNXM1363936) + CO2 (MNXM13) + NADPH (MNXM738702)
Mass and charge balanced.

The same reaction in each source database:
- KEGG: (2S)-Ethylmalonyl-CoA + NADP+ <=> Crotonoyl-CoA + CO2 + NADPH + H+
- MetaCyc: (2S)-ethylmalonyl-CoA + NADP+ <= crotonyl-CoA + CO2 + NADPH
- Rhea: (2S)-ethylmalonyl-CoA + NADP(+) = (2E)-butenoyl-CoA + CO2 + NADPH
- ModelSEED: NADP + Ethylmalonyl-CoA = NADPH + CO2 + Crotonyl-CoA

Names: ethylmalonyl-CoA:NADP+ oxidoreductase (decarboxylating); (2S)-ethylmalonyl-CoA:NADP+ oxidoreductase (decarboxylating); CCR; R09291; crotonyl-CoA carboxylase/reductase; crotonyl-CoA reductase (carboxylating)
EC numbers: 1.3.1.85 (crotonyl-CoA carboxylase/reductase)
Source identifiers: KEGG R09291, MetaCyc RXN-8957, Rhea 28082, ModelSEED rxn16150
MetaNetX MNXR112723
